MGAT4A (mannosyl (alpha-1,3-)-glycoprotein beta-1,4-N-acetylglucosaminyltransferase, isozyme A)
Signalling relations curated in SPIKE. Organism: Homo sapiens.

- Upstream: MYC inhibits (-) MGAT4A by transcription regulation. MYC putative target genes [Zeller 2006, PMID 17093053]